S100 Calcium-binding protein (S100)
Organism: Homo sapiens
Source: TCDB, family

Members (4):
1. S100A1, S100A10, S100A16, S100B